# Thiosalicylic acid
KEGG drug group DG01920

## Class
Anti-inflammatory
DG01504  Nonsteroidal anti-inflammatory drug (NSAID)
DG01909  Anti-inflammatory drug, salicylic acid derivatives

## Members
D08586  Thiosalicylic acid
D00971  Sodium thiosalicylate
